MNXR176479: RXN-12659.c

Reaction: 2 (9Z,12Z)-octadecadienoate (MNXM1108069) + H2O2 (MNXM732620) = 9,10-epoxy-(12Z)-octadecenoate (MNXM1108383) + 12,13-EpOME(9) (MNXM468338)
Not balanced or not checked.
Compounds:
- (9Z,12Z)-octadecadienoate (MNXM1108069; chebi:30245), C18H31O2, charge -1, SMILES CCCCC/C=C\C/C=C\CCCCCCCC(=O)[O-]
- H2O2 (MNXM732620; chebi:16240), H2O2, charge 0, SMILES [H]OO[H]
- 9,10-epoxy-(12Z)-octadecenoate (MNXM1108383; chebi:84023), C18H31O3, charge -1, SMILES CCCCC/C=C\CC1OC1CCCCCCCC(=O)[O-]
- 12,13-EpOME(9) (MNXM468338; chebi:165794), C18H32O3, charge 0, SMILES CCCCCC1OC1C/C=C/CCCCCCCC(=O)O
EC numbers: 1.11.2.-

The same reaction in each source database:
- ModelSEED rxn23087 (RXN-12659.c): H2O2 + 2 Linoleate = 2 H+ + 9,10-epoxy-12-cis-octadecenoate + 12,13-epoxy-9-cis-octadecenoate
